Quercetin (part 10 of 13)
Homo sapiens, Comparative Toxicogenomics Database, MeSH D011794

- Doxorubicin promotes the reaction [Quercetin results in decreased cell population proliferation], in K562 Cells (PMID 25339540)
- EGF protein inhibits the reaction [Quercetin results in decreased cell population proliferation], in Pancreas, Cell Line, Tumor (PMID 12168845)
- [EGFR protein affects the susceptibility to Quercetin] which affects cell population proliferation, in Pancreas, Cell Line, Tumor (PMID 12168845)
- [epigallocatechin gallate co-treated with Quercetin] promotes the reaction [Docetaxel results in decreased cell population proliferation], in Pancreas, Cell Line, Tumor (PMID 25655047)
- [ESR1 protein results in increased susceptibility to Quercetin] which results in decreased cell population proliferation, in HeLa Cells (PMID 19194971)
- ESR2 protein promotes the reaction [Quercetin results in decreased cell population proliferation], in HeLa Cells (PMID 21732360)
- [ESR2 protein results in increased susceptibility to Quercetin] which results in decreased cell population proliferation, in HeLa Cells (PMID 21732360)
- [Genistein co-treated with daidzein co-treated with 3,3'-diindolylmethane co-treated with Quercetin co-treated with naringenin] results in increased cell population proliferation, in Breast, Cell Line, Tumor (PMID 28855101)
- HIF1A protein affects the reaction [Quercetin results in decreased cell population proliferation], in Hep G2 Cells (PMID 19958256)
- MIR34A mRNA affects the reaction [Quercetin results in decreased cell population proliferation], in Hep G2 Cells (PMID 25896587)
- NFKB1 protein inhibits the reaction [Quercetin results in decreased cell population proliferation], in Lung, Cell Line, Tumor (PMID 23727915)
- Quercetin affects cell population proliferation, in Brain, Cell Line, Tumor (PMID 18946510)
- Quercetin affects cell population proliferation, in Liver, Cell Line, Tumor (PMID 25896587)
- Quercetin affects cell population proliferation, in Hep G2 Cells (PMID 24648896)
- [Quercetin analog co-treated with Gold analog] results in decreased cell population proliferation, in Cervix Uteri, Cell Line, Tumor (PMID 27470402)
- Quercetin analog results in decreased cell population proliferation, in Esophagus, Cell Line, Tumor (PMID 19877526)
- [Quercetin co-treated with Catechin] inhibits the reaction [AGT protein results in increased cell population proliferation], in Mesenteric Arteries, Myocytes, Smooth Muscle, Cells, Cultured (PMID 22295890)
- [Quercetin co-treated with Cisplatin] results in decreased cell population proliferation, in Pleural Cavity, Cell Line, Tumor (PMID 27514524)
- [Quercetin co-treated with hyperoside] results in decreased cell population proliferation, in Kidney, Cell Line, Tumor (PMID 24173369)
- [Quercetin co-treated with hyperoside] results in decreased cell population proliferation, in Blood, Cell Line, Tumor (PMID 24173369)
- [Quercetin co-treated with TNFSF10 protein] results in decreased cell population proliferation, in Prostate, Cell Line, Tumor (PMID 20096292)
- Quercetin inhibits the reaction [arctigenin results in decreased cell population proliferation], in Prostate, Cell Line, Tumor (PMID 25380086)
- Quercetin inhibits the reaction [chromium hexavalent ion results in decreased cell population proliferation], in Lung, Cell Line (PMID 27344173)
- Quercetin inhibits the reaction [EGF protein results in increased cell population proliferation], in Skin, Cell Line, Tumor (PMID 10556937)
- Quercetin inhibits the reaction [Estrogens results in increased cell population proliferation], in MCF-7 Cells (PMID 10376965)
- Quercetin inhibits the reaction [Hydrogen Peroxide results in decreased cell population proliferation], in Brain, Cell Line, Tumor (PMID 25108166)
- Quercetin inhibits the reaction [IGF1 protein promotes the reaction [Estradiol results in increased cell population proliferation]], in MCF-7 Cells (PMID 17458902)
- Quercetin inhibits the reaction [IL6 protein results in increased cell population proliferation], in Neuroglia, Cell Line, Tumor (PMID 22394507)
- Quercetin inhibits the reaction [Silver analog results in decreased cell population proliferation], in Caco-2 Cells (PMID 27113704)
- Quercetin inhibits the reaction [tert-Butylhydroperoxide results in decreased cell population proliferation], in Hepatocytes, Cell Line, Transformed (PMID 27050144)
- Quercetin inhibits the reaction [TGFA protein results in increased cell population proliferation], in MCF-7 Cells (PMID 10376965)
- Quercetin inhibits the reaction [VEGFA protein results in increased cell population proliferation], in Human Umbilical Vein Endothelial Cells (PMID 23094058)
- Quercetin promotes the reaction [2-(2-(3,5-difluorophenyl)-acetylamino)-N-(1-methyl-2-oxo-5-phenyl-2,3-dihydro-1H-benzo(e)(1,4)diazepin-3-yl)propionamide results in decreased cell population proliferation], in T-Lymphocytes, Cell Line, Tumor (PMID 21498710)
- Quercetin promotes the reaction [2-Methoxyestradiol results in decreased cell population proliferation], in Prostate, Cell Line, Tumor (PMID 26011145)
- Quercetin promotes the reaction [Genistein results in decreased cell population proliferation], in Ovary, Cell Line, Tumor (PMID 9381980)
- Quercetin promotes the reaction [Luteolin results in decreased cell population proliferation], in Blood, Cell Line, Tumor (PMID 27489195)
- Quercetin results in decreased cell population proliferation, in MCF-7 Cells (PMID 10376965, 10556937, 20803121)
- Quercetin results in decreased cell population proliferation, in Prostate, Cell Line, Tumor (PMID 12390030, 22431435, 23094058)
- Quercetin results in decreased cell population proliferation, in Skin, Cell Line, Tumor (PMID 10556937, 24275163)
- Quercetin results in decreased cell population proliferation, in Pancreas, Cell Line, Tumor (PMID 10556937, 12168845, 27253410)
- Quercetin results in decreased cell population proliferation, in Orbit, Fibroblasts, Cells, Cultured (PMID 22871832)
- Quercetin results in decreased cell population proliferation, in Skin, Fibroblasts (PMID 12653748)
- Quercetin results in decreased cell population proliferation, in HL-60 Cells (PMID 20032413, 22555976, 24705122)
- Quercetin results in decreased cell population proliferation, in Lung, Cell Line, Tumor (PMID 14688022, 22200874, 23727915)
- Quercetin results in decreased cell population proliferation, in Hep G2 Cells (PMID 10556937, 19958256, 25896587)
- Quercetin results in decreased cell population proliferation, in Breast, Cell Line, Tumor (PMID 27175602, 9381980)
- Quercetin results in decreased cell population proliferation, in Ovary, Cell Line, Tumor (PMID 8157359, 9381980)
- Quercetin results in decreased cell population proliferation, in Blood, Cell Line, Tumor (PMID 20032413, 27489195)
- Quercetin results in decreased cell population proliferation, in K562 Cells (PMID 20032413, 25339540)
- Quercetin results in decreased cell population proliferation, in Neuroglia, Cell Line, Tumor (PMID 25070040)
- Quercetin results in decreased cell population proliferation, in Aorta, Myocytes, Smooth Muscle, Cells, Cultured (PMID 11854699)
- Quercetin results in decreased cell population proliferation, in Salivary Glands, Cell Line, Tumor (PMID 20386985)
- Quercetin results in decreased cell population proliferation, in HeLa Cells (PMID 21732360)
- Quercetin results in decreased cell population proliferation, in Colon, Cell Line, Tumor (PMID 21732360)
- Quercetin results in decreased cell population proliferation, in Urinary Bladder, Cell Line, Tumor (PMID 18025287)
- Quercetin results in decreased cell population proliferation, in Plasma Cells, Tumor Cells, Cultured (PMID 24397597)
- Quercetin results in decreased cell population proliferation, in Plasma Cells, Cell Line, Tumor (PMID 24397597)
- Quercetin results in decreased cell population proliferation, in Breast, Keratinocytes, Cells, Cultured (PMID 11214823)
- Quercetin results in decreased cell population proliferation, in Blood, Tumor Cells, Cultured (PMID 7780149)
- Quercetin results in decreased cell population proliferation, in Tongue, Cell Line, Tumor (PMID 22422628, 33686878)
- Quercetin results in decreased cell population proliferation, in Mouth, Cell Line, Tumor (PMID 22422628)
- Quercetin results in decreased cell population proliferation, in Mouth, Cells, Cultured (PMID 22422628)
- Quercetin results in decreased cell population proliferation, in Esophagus, Cell Line, Tumor (PMID 36094770)
- Quercetin results in increased cell population proliferation, in Prostate, Cell Line, Tumor (PMID 26011145)
- TGFB1 protein affects the reaction [Quercetin results in decreased cell population proliferation], in Ovary, Cell Line, Tumor (PMID 8157359)
- TGFB1 protein affects the reaction [Quercetin results in decreased cell population proliferation], in Blood, Tumor Cells, Cultured (PMID 7780149)
- [TNFSF10 protein co-treated with Quercetin] results in decreased cell population proliferation, in Ovary, Cell Line, Tumor (PMID 24612139)
- Quercetin results in increased cell redox homeostasis, in Hep G2 Cells (PMID 9429083)
- [Quercetin results in increased cell redox homeostasis] which results in decreased oxidation of 2',7'-dichlorofluorescein, in Hep G2 Cells (PMID 9429083)
- 3-methyladenine inhibits the reaction [Quercetin results in decreased cellular metabolic process], in Tongue, Cell Line, Tumor (PMID 40009568)
- 6-chloro-2,3,4,9-tetrahydro-1H-carbazole-1-carboxamide inhibits the reaction [Quercetin inhibits the reaction [Isoniazid results in decreased cellular metabolic process]], in Hep G2 Cells (PMID 31332904)
- [bisphenol A co-treated with Quercetin metabolite] results in decreased cellular metabolic process, in HT29 Cells (PMID 36982678)
- [bisphenol A co-treated with Quercetin] results in decreased cellular metabolic process, in HT29 Cells (PMID 36982678)
- BML-275 inhibits the reaction [Quercetin results in decreased cellular metabolic process], in Tongue, Cell Line, Tumor (PMID 40009568)
- FZD4 protein inhibits the reaction [Quercetin results in decreased cellular metabolic process], in Hep G2 Cells (PMID 34219513)
- FZD4 protein inhibits the reaction [Quercetin results in decreased cellular metabolic process], in Hepatocytes, Cell Line, Tumor (PMID 34219513)
- FZD4 protein promotes the reaction [Lithium Chloride inhibits the reaction [Quercetin results in decreased cellular metabolic process]], in Hep G2 Cells (PMID 34219513)
- FZD4 protein promotes the reaction [Lithium Chloride inhibits the reaction [Quercetin results in decreased cellular metabolic process]], in Hepatocytes, Cell Line, Tumor (PMID 34219513)
- G3BP1 protein inhibits the reaction [Quercetin results in decreased cellular metabolic process], in Tongue, Epithelial Cells, Cell Line, Tumor (PMID 35945655)
- Lithium Chloride inhibits the reaction [Quercetin results in decreased cellular metabolic process], in Hep G2 Cells (PMID 34219513)
- Lithium Chloride inhibits the reaction [Quercetin results in decreased cellular metabolic process], in Hepatocytes, Cell Line, Tumor (PMID 34219513)
- MIR22 inhibits the reaction [Quercetin inhibits the reaction [Lipopolysaccharides results in decreased cellular metabolic process]], in Mouth, Keratinocytes, Cells, Cultured (PMID 32329368)
- Quercetin affects cellular metabolic process, in MCF-7 Cells (PMID 32530119)
- Quercetin inhibits the reaction [Isoniazid results in decreased cellular metabolic process], in Hep G2 Cells (PMID 31332904)
- Quercetin inhibits the reaction [Lipopolysaccharides results in decreased cellular metabolic process], in Mouth, Keratinocytes, Cells, Cultured (PMID 32329368)
- Quercetin inhibits the reaction [mono-(2-ethylhexyl)phthalate results in decreased cellular metabolic process], in HEK293 Cells (PMID 35510228)
- Quercetin metabolite results in decreased cellular metabolic process, in HT29 Cells (PMID 36982678)
- Quercetin promotes the reaction [Sorafenib results in decreased cellular metabolic process], in Hep G2 Cells (PMID 36870413)
- Quercetin results in decreased cellular metabolic process, in Breast, Cell Line, Tumor (PMID 32530119, 36893906)
- Quercetin results in decreased cellular metabolic process, in Pancreas, Cell Line, Tumor (PMID 33070227)
- Quercetin results in decreased cellular metabolic process, in Tongue, Epithelial Cells, Cell Line, Tumor (PMID 35945655)
- Quercetin results in decreased cellular metabolic process, in MCF-7 Cells (PMID 36893906)
- Quercetin results in decreased cellular metabolic process, in HT29 Cells (PMID 36982678)
- Quercetin results in decreased cellular metabolic process, in Prostate, Cell Line, Transformed (PMID 37147755)
- Quercetin results in decreased cellular metabolic process, in Thyroid Gland, Cell Line, Tumor (PMID 37115092)
- Quercetin results in decreased cellular metabolic process, in Lung, Cell Line, Tumor (PMID 36044117)
- Quercetin results in decreased cellular metabolic process, in Hep G2 Cells (PMID 34219513)
- Quercetin results in decreased cellular metabolic process, in Hepatocytes, Cell Line, Tumor (PMID 34219513)
- Quercetin results in decreased cellular metabolic process, in Tongue, Cell Line, Tumor (PMID 40009568)
- Tamoxifen affects the reaction [Quercetin affects cellular metabolic process], in MCF-7 Cells (PMID 32530119)
- Quercetin inhibits the reaction [Benzo(a)pyrene results in increased cellular response to DNA damage stimulus], in Hep G2 Cells (PMID 10693172)
- Quercetin inhibits the reaction [beta-apo-8'-carotenal promotes the reaction [Benzo(a)pyrene results in increased cellular response to DNA damage stimulus]], in Lung, Cell Line, Tumor (PMID 16970932)
- Quercetin inhibits the reaction [beta Carotene affects the reaction [Benzo(a)pyrene results in increased cellular response to DNA damage stimulus]], in Lung, Cell Line, Tumor (PMID 16970932)
- Quercetin results in increased cellular response to DNA damage stimulus, in Liver, Cell Line, Tumor (PMID 26943884)
- Quercetin results in increased cellular response to DNA damage stimulus, in Hep G2 Cells (PMID 26943884)
- Quercetin results in increased cellular response to DNA damage stimulus, in Bile Ducts, Cell Line, Tumor (PMID 26943884)
- Quercetin results in increased cellular response to DNA damage stimulus, in Salivary Glands, Cell Line, Tumor (PMID 20386985)
- Quercetin results in increased cellular response to DNA damage stimulus, in Skin, Cell Line, Tumor (PMID 30935903)
- Quercetin results in decreased cellular response to reactive oxygen species, in Human Umbilical Vein Endothelial Cells, Cell Line (PMID 22683914)
- [Quercetin results in decreased cellular response to reactive oxygen species] which affects the localization of RELA protein, in Human Umbilical Vein Endothelial Cells, Cell Line (PMID 22683914)
- [Quercetin results in decreased cellular response to reactive oxygen species] which results in decreased expression of ICAM1 mRNA, in Human Umbilical Vein Endothelial Cells, Cell Line (PMID 22683914)
- [Quercetin results in decreased cellular response to reactive oxygen species] which results in decreased expression of MMP1 mRNA, in Human Umbilical Vein Endothelial Cells, Cell Line (PMID 22683914)
- [Quercetin results in decreased cellular response to reactive oxygen species] which results in decreased expression of MMP2 mRNA, in Human Umbilical Vein Endothelial Cells, Cell Line (PMID 22683914)
- [Quercetin results in decreased cellular response to reactive oxygen species] which results in decreased expression of MMP9 mRNA, in Human Umbilical Vein Endothelial Cells, Cell Line (PMID 22683914)
- [Quercetin results in decreased cellular response to reactive oxygen species] which results in decreased expression of SELE mRNA, in Human Umbilical Vein Endothelial Cells, Cell Line (PMID 22683914)
- [Quercetin results in decreased cellular response to reactive oxygen species] which results in decreased expression of VCAM1 mRNA, in Human Umbilical Vein Endothelial Cells, Cell Line (PMID 22683914)
- [Quercetin results in decreased cellular response to reactive oxygen species] which results in decreased positive regulation of cell death, in Human Umbilical Vein Endothelial Cells, Cell Line (PMID 22683914)
- [Quercetin results in decreased cellular response to reactive oxygen species] which results in decreased positive regulation of NF-kappaB transcription factor activity, in Human Umbilical Vein Endothelial Cells, Cell Line (PMID 22683914)
- [Quercetin results in decreased cellular response to reactive oxygen species] which results in decreased positive regulation of NIK/NF-kappaB signaling, in Human Umbilical Vein Endothelial Cells, Cell Line (PMID 22683914)
- [[Quercetin results in decreased cellular response to reactive oxygen species] which results in decreased positive regulation of NIK/NF-kappaB signaling] which affects the localization of RELA protein, in Human Umbilical Vein Endothelial Cells, Cell Line (PMID 22683914)
- [Quercetin results in decreased cellular response to reactive oxygen species] which results in decreased positive regulation of p38MAPK cascade, in Human Umbilical Vein Endothelial Cells, Cell Line (PMID 22683914)
- Quercetin results in decreased cellular response to toxic substance, in Liver, Hepatocytes, Cell Line (PMID 35122929)
- [Quercetin results in decreased cellular response to toxic substance] which results in decreased susceptibility to o,p'-DDT, in Liver, Hepatocytes, Cell Line (PMID 35122929)
- Quercetin results in decreased cellular response to UV, in Keratinocytes, Cells, Cultured (PMID 21282043)
- [Quercetin results in decreased cellular response to UV] which results in decreased expression of CXCL8 mRNA, in Keratinocytes, Cells, Cultured (PMID 21282043)
- [Quercetin results in decreased cellular response to UV] which results in decreased expression of IL1B mRNA, in Keratinocytes, Cells, Cultured (PMID 21282043)
- [Quercetin results in decreased cellular response to UV] which results in decreased expression of IL6 mRNA, in Keratinocytes, Cells, Cultured (PMID 21282043)
- [Quercetin results in decreased cellular response to UV] which results in decreased expression of TNF mRNA, in Keratinocytes, Cells, Cultured (PMID 21282043)
- [Quercetin results in decreased cellular response to UV] which results in decreased positive regulation of NF-kappaB transcription factor activity, in Keratinocytes, Cells, Cultured (PMID 21282043)
- Ascorbic Acid inhibits the reaction [[Quercetin affects cellular response to UV-B] which results in increased positive regulation of keratinocyte apoptotic process], in Keratinocytes, Cell Line (PMID 19138980)
- Quercetin affects cellular response to UV-B, in Keratinocytes, Cell Line (PMID 19138980)
- [Quercetin affects cellular response to UV-B] which results in increased positive regulation of keratinocyte apoptotic process, in Keratinocytes, Cell Line (PMID 19138980)
- Quercetin inhibits the reaction [Estradiol inhibits the reaction [APP protein modified form results in decreased chloride transmembrane transporter activity]], in Hippocampus, Neurons, Cells, Cultured (PMID 12527479)
- Brefeldin A inhibits the reaction [Quercetin results in increased chloride transport], in Lung, Epithelial Cells (PMID 19251944)
- Quercetin results in increased chloride transport, in Lung, Cell Line (PMID 19251944)
- RTKI cpd inhibits the reaction [Brefeldin A inhibits the reaction [Quercetin results in increased chloride transport]], in Lung, Epithelial Cells (PMID 19251944)
- tyrphostin A23 inhibits the reaction [Quercetin results in increased chloride transport], in Lung, Epithelial Cells (PMID 19251944)
- [Resveratrol co-treated with pterostilbene co-treated with Quercetin co-treated with tocotrienol, delta co-treated with Niacin] results in decreased cholesterol biosynthetic process, in Serum (PMID 24319627)
- Quercetin inhibits the reaction [Hydrogen Peroxide results in decreased collagen biosynthetic process], in Lens, Crystalline, Cell Line (PMID 18341430)
- Quercetin inhibits the reaction [TGFB1 protein results in increased collagen biosynthetic process], in Lung, Fibroblasts (PMID 21216973)
- [Quercetin results in decreased positive regulation of NIK/NF-kappaB signaling] which results in decreased cyclooxygenase pathway, in Blood, Leukocytes, Mononuclear, Cells, Cultured (PMID 20828867)
- Quercetin results in increased cytochrome c biosynthetic process, in Prostate, Cell Line, Tumor (PMID 20658310)
- Quercetin results in increased dentin mineralization, in Dental Pulp, Cells, Cultured (PMID 24102669)
- Quercetin inhibits the reaction [[Lipopolysaccharides results in increased detection of oxidative stress] which results in increased abundance of Malondialdehyde], in Chondrocytes, Cell Line, Transformed (PMID 34791735)
- Quercetin inhibits the reaction [[Lipopolysaccharides results in increased detection of oxidative stress] which results in increased abundance of Reactive Oxygen Species], in Chondrocytes, Cell Line, Transformed (PMID 34791735)
- Quercetin inhibits the reaction [mono-(2-ethylhexyl)phthalate results in increased detection of oxidative stress], in HEK293 Cells (PMID 35510228)
- Quercetin inhibits the reaction [[mono-(2-ethylhexyl)phthalate results in increased detection of oxidative stress] which results in decreased abundance of Glutathione], in HEK293 Cells (PMID 35510228)
- Quercetin inhibits the reaction [[mono-(2-ethylhexyl)phthalate results in increased detection of oxidative stress] which results in increased abundance of Malondialdehyde], in HEK293 Cells (PMID 35510228)
- Quercetin inhibits the reaction [[mono-(2-ethylhexyl)phthalate results in increased detection of oxidative stress] which results in increased abundance of Reactive Oxygen Species], in HEK293 Cells (PMID 35510228)
- Quercetin inhibits the reaction [Silver analog results in increased detection of oxidative stress], in Caco-2 Cells (PMID 27113704)
- Quercetin inhibits the reaction [[Tetradecanoylphorbol Acetate co-treated with RELA protein co-treated with NFKB1 protein] results in increased DNA binding], in K562 Cells (PMID 20438634)
- Quercetin inhibits the reaction [[Tetradecanoylphorbol Acetate co-treated with RELA protein co-treated with RELA protein] results in increased DNA binding], in K562 Cells (PMID 20438634)
- Quercetin inhibits the reaction [[Tetradecanoylphorbol Acetate results in increased activity of NFE2L2 protein] which results in increased DNA binding], in K562 Cells (PMID 20438634)
- [Quercetin co-treated with Curcumin] results in increased DNA hypomethylation, in Pancreas, Cell Line, Tumor (PMID 27132804)
- Quercetin inhibits the reaction [Cisplatin results in increased DNA modification], in Ovary, Cell Line, Tumor (PMID 24999622)
- Quercetin inhibits the reaction [[Cisplatin results in increased DNA modification] which results in increased abundance of 8-Hydroxy-2'-Deoxyguanosine], in Ovary, Cell Line, Tumor (PMID 24999622)
- Quercetin inhibits the reaction [o,p'-DDT results in increased DNA modification], in Liver, Hepatocytes, Cell Line (PMID 35122929)
- Quercetin inhibits the reaction [[[Copper Sulfate results in increased lipoprotein oxidation] which results in increased endothelial cell activation] which results in increased expression of OLR1 mRNA], in Human Umbilical Vein Endothelial Cells (PMID 17313705)
- Quercetin inhibits the reaction [[[Copper Sulfate results in increased lipoprotein oxidation] which results in increased endothelial cell activation] which results in increased expression of OLR1 protein], in Human Umbilical Vein Endothelial Cells (PMID 17313705)
- Quercetin inhibits the reaction [VEGFA protein results in increased endothelial cell chemotaxis to vascular endothelial growth factor], in Human Umbilical Vein Endothelial Cells (PMID 23094058)
- Quercetin inhibits the reaction [VEGFA protein alternative form results in increased epithelial tube formation], in Human Umbilical Vein Endothelial Cells (PMID 21857970)
- Quercetin inhibits the reaction [[lysophosphatidic acid co-treated with KITLG protein co-treated with EPO protein] results in increased erythrocyte differentiation], in Erythroblasts, Cells, Cultured (PMID 21915944)
- Quercetin results in increased erythrocyte differentiation, in K562 Cells (PMID 9381980)
- Quercetin inhibits the reaction [Indomethacin results in decreased establishment of skin barrier], in Caco-2 Cells (PMID 23668856)
- [Polyphenols affects excretion] which results in increased abundance of Quercetin, in Urine (PMID 12805248)
- Quercetin inhibits the reaction [[Adenosine Diphosphate results in increased expression of SELP protein] which results in increased exocytosis], in Blood Platelets (PMID 23249183)
- Quercetin inhibits the reaction [[Arachidonic Acid results in increased expression of SELP protein] which results in increased exocytosis], in Blood Platelets (PMID 23249183)
- [INS protein results in increased susceptibility to Quercetin] which results in increased fat cell differentiation, in 3T3-L1 Cells (PMID 28854906)
- [[bisphenol A co-treated with Quercetin] affects mitotic cell cycle process] which results in increased G0 to G1 transition, in HT29 Cells (PMID 36982678)
- [[bisphenol A co-treated with Quercetin metabolite] affects mitotic cell cycle process] which results in decreased G0 to G1 transition, in HT29 Cells (PMID 36982678)
- [Quercetin affects mitotic cell cycle process] which results in increased G0 to G1 transition, in HT29 Cells (PMID 36982678)
- [Quercetin metabolite affects mitotic cell cycle process] which results in decreased G0 to G1 transition, in HT29 Cells (PMID 36982678)
- [Quercetin results in increased negative regulation of mitotic cell cycle] which results in decreased G0 to G1 transition, in MCF-7 Cells (PMID 32530119)
- Tamoxifen inhibits the reaction [[Quercetin results in increased negative regulation of mitotic cell cycle] which results in decreased G0 to G1 transition], in MCF-7 Cells (PMID 32530119)
- [Quercetin affects mitotic cell cycle] which results in increased G2/M transition of mitotic cell cycle, in Spleen, Lymphocytes, Cell Line (PMID 32910239)
- [Quercetin results in increased negative regulation of mitotic cell cycle] which results in decreased G2/M transition of mitotic cell cycle, in MCF-7 Cells (PMID 32530119)
- Tamoxifen affects the reaction [[Quercetin results in increased negative regulation of mitotic cell cycle] which results in decreased G2/M transition of mitotic cell cycle], in MCF-7 Cells (PMID 32530119)
- Quercetin results in decreased glucose catabolic process to lactate, in MCF-7 Cells (PMID 23664836)
- G3BP1 protein inhibits the reaction [[Quercetin affects glucose import] which results in decreased import of Glucose], in Tongue, Epithelial Cells, Cell Line, Tumor (PMID 35945655)
- Quercetin affects glucose import, in Tongue, Epithelial Cells, Cell Line, Tumor (PMID 35945655)
- [Quercetin affects glucose import] which results in decreased import of Glucose, in Tongue, Epithelial Cells, Cell Line, Tumor (PMID 35945655)
- 2-(2-amino-3-methoxyphenyl)-4H-1-benzopyran-4-one inhibits the reaction [Quercetin inhibits the reaction [Ethanol results in decreased glutathione biosynthetic process]], in Hepatocytes, Cells, Cultured (PMID 17433488)
- Quercetin affects the reaction [ferrous sulfate promotes the reaction [Ethanol results in decreased glutathione biosynthetic process]], in Hepatocytes, Cells, Cultured (PMID 19325051)
- [Quercetin co-treated with Hydrogen Peroxide] results in decreased glutathione biosynthetic process, in Hep G2 Cells (PMID 19723100)
- Quercetin inhibits the reaction [[Buthionine Sulfoximine co-treated with Carmustine co-treated with Hydrogen Peroxide] results in decreased glutathione biosynthetic process], in Hep G2 Cells (PMID 19723100)
- Quercetin inhibits the reaction [Ethanol results in decreased glutathione biosynthetic process], in Hepatocytes, Cells, Cultured (PMID 17433488, 19325051)
- Quercetin inhibits the reaction [Hydrogen Peroxide results in decreased glutathione biosynthetic process], in Brain, Cell Line, Tumor (PMID 25108166)
- Quercetin inhibits the reaction [[Isoniazid affects glutathione biosynthetic process] which results in decreased abundance of Glutathione], in Hep G2 Cells (PMID 31332904)
- Quercetin results in increased glutathione biosynthetic process, in MCF-7 Cells (PMID 9920463)
- [SB 203580 co-treated with 2-(2-amino-3-methoxyphenyl)-4H-1-benzopyran-4-one] inhibits the reaction [Quercetin inhibits the reaction [Ethanol results in decreased glutathione biosynthetic process]], in Hepatocytes, Cells, Cultured (PMID 17433488)
- SB 203580 inhibits the reaction [Quercetin inhibits the reaction [Ethanol results in decreased glutathione biosynthetic process]], in Hepatocytes, Cells, Cultured (PMID 17433488)
- zinc protoporphyrin inhibits the reaction [Quercetin inhibits the reaction [Ethanol results in decreased glutathione biosynthetic process]], in Hepatocytes, Cells, Cultured (PMID 17433488)
- Quercetin results in decreased glutathione derivative biosynthetic process, in Colon, Cell Line, Tumor (PMID 22830632)
- Quercetin results in increased glutathione derivative biosynthetic process, in Duodenum, Cell Line, Tumor (PMID 22830632)
- Quercetin affects glutathione metabolic process, in HT29 Cells (PMID 22830632)
- Quercetin affects glutathione metabolic process, in MCF-7 Cells (PMID 32530119)
- [Quercetin affects glutathione metabolic process] which results in decreased abundance of Glutathione, in HT29 Cells (PMID 22830632)
- [Quercetin affects glutathione metabolic process] which results in decreased abundance of Glutathione, in MCF-7 Cells (PMID 32530119)
- Quercetin inhibits the reaction [o,p'-DDT results in increased glutathione metabolic process], in Liver, Hepatocytes, Cell Line (PMID 35122929)
